MNXR195605: Urease

Reaction: urea (MNXM117) + 2 H(+) (MNXM1) + H2O (WATER) = CO2 (MNXM13) + 2 NH4(+) (MNXM729302)
Mass and charge balanced.
EC numbers: 3.5.1.5 (urease)

The same reaction in each source database:
- BiGG UREA (Urease): CO2 CO2 + 2 Ammonium = 2 H+ + H2O H2O + Urea CH4N2O
- BiGG UREASE_m (Urease, mitochondria): CO2 CO2 + 2 Ammonium = H2O H2O + 2 H+ + Urea CH4N2O
- BiGG UREA_1 (Urease): CO2 CO2 + 2 Ammonia = H2O H2O + Urea CH4N2O
- KEGG R00131 (urea amidohydrolase): Urea + H2O <=> CO2 + 2 Ammonia
- MetaCyc UREASE-RXN: urea + H2O + 2 H+ => 2 ammonium + CO2
- SABIO-RK 289: H2O + Urea = CO2 + 2 NH3
- ModelSEED rxn00101 (Urea amidohydrolase; R00131; urea amidohydrolase; urease): H2O + 2 H+ + Urea = CO2 + 2 NH3
- ModelSEED rxn30324 (Urea amidohydrolase; UREA; urea amidohydrolase; urease): H2O + 2 H+ + Urea = CO2 + 2 NH3
- VMH UREA: 2 h + Water + Urea => 2 Ammonium + Carbon dioxide
